Ortholog: protein Tob/BTG
KEGG ortholog K14443
Symbol: TOB

## Pathways
* RNA degradation (map03018)

## Diseases
* Oocyte/zygote/embryo maturation arrest (H01897)

## Functional classification
* KEGG Orthology (KO) > Brite Hierarchies > Protein families: genetic information processing > Messenger RNA biogenesis
* Messenger RNA biogenesis > Eukaryotic type > mRNA surveillance and transport factors > mRNA cycle factors > P-body specific factors
* Messenger RNA biogenesis > Eukaryotic type > mRNA degradation factors > 3'-5' decay > Other 3'-5' decay factors

## Genes in model organisms
* Homo sapiens (human): TOB1, TOB2, BTG3, BTG4, BTG1, BTG2
* Mus musculus (house mouse): Btg1, Btg2, Btg3, Btg1c, Tob1, Btg1b, Btg4, Tob2
* Drosophila melanogaster (fruit fly): Tob
* Caenorhabditis elegans (nematode): fog-3
* Rattus norvegicus (rat): Tob1, Btg1, Btg2, Btg1c, Tob2, Btg4, Btg1b, Btg3
* Danio rerio (zebrafish): tob2, si:dkey-79d12.5, btg1, btg2, btg4, tob1a, tob1b, btg3, si:dkey-42i9.4

## References
* Horiuchi M et al. Structural basis for the antiproliferative activity of the Tob-hCaf1 complex. J Biol Chem 284:13244-55 (2009) doi:10.1074/jbc.M809250200
* Doidge R et al. The anti-proliferative activity of BTG/TOB proteins is mediated via the Caf1a (CNOT7) and Caf1b (CNOT8) deadenylase subunits of the Ccr4-not complex. PLoS One 7:e51331 (2012) doi:10.1371/journal.pone.0051331
